Curated chemical-gene interactions, Comparative Toxicogenomics Database
Organism: Culex quinquefasciatus

Interactions in context:
- the compound results in increased activity of [OR136 protein binds to ORCO protein] (PMID 25349401)

Compound: picaridin (MeSH C483506)
